Biosynthetic pathway of caffeine from xanthosine
Greening up organic reactions with caffeine: applications, recent developments, and future directions. Ankita Chaudhary, et al. RSC Adv. 2024 Mar 18;14(13). PMC10945742, F1
